Organism: Staphylococcus aureus (strain USA300)

Member: UTP--glucose-1-phosphate uridylyltransferase, gene gtaB (SAUSA300_2439), UniProt Q2FE05, EC 2.7.7.9
  alpha-D-glucose 1-phosphate + UTP + H(+) = UDP-alpha-D-glucose + diphosphate [RHEA:19889]
Member: Phosphoglucomutase, gene pgcA (SAUSA300_2433), UniProt Q2FE11, EC 5.4.2.2
  alpha-D-glucose 1-phosphate = alpha-D-glucose 6-phosphate [RHEA:23536]
  Cofactors: Mg(2+)
  Function: Catalyzes the interconversion between glucose-6-phosphate and alpha-glucose-1-phosphate. This is the first step in the biosynthesis of diglucosyl-diacylglycerol (Glc2-DAG), i.e. the predominant glycolipid found in the S.aureus membrane, which is also used as a membrane anchor for lipoteichoic acid (LTA) (By similarity).
Member: Processive diacylglycerol beta-glucosyltransferase, gene ugtP (SAUSA300_0918), UniProt Q2FI60, EC 2.4.1.315
  a 1,2-diacyl-3-O-(beta-D-glucopyranosyl)-sn-glycerol + UDP-alpha-D-glucose = a 1,2-diacyl-3-O-(beta-D-Glc-(1->6)-beta-D-Glc)-sn-glycerol + UDP + H(+) [RHEA:39031]
  a 1,2-diacyl-sn-glycerol + UDP-alpha-D-glucose = a 1,2-diacyl-3-O-(beta-D-glucopyranosyl)-sn-glycerol + UDP + H(+) [RHEA:17285]
  Location: Cell membrane
  Evidence for the pathway: by sequence model

Pathway: diglucosyl-diacylglycerol biosynthesis (glycolipid metabolism) in Staphylococcus aureus (strain USA300).
